Lipoprotein biosynthesis (signal peptide cleavage) in Solibacter usitatus (strain Ellin6076)

Class: Protein modification

Member: Lipoprotein signal peptidase, gene lspA (Acid_5352), UniProt Q01VL4, EC 3.4.23.36
  Release of signal peptides from bacterial membrane prolipoproteins. Hydrolyzes -Xaa-Yaa-Zaa-|-(S,diacylglyceryl)Cys-, in which Xaa is hydrophobic (preferably Leu), and Yaa (Ala or Ser) and Zaa (Gly or Ala) have small, neutral side chains.
  Location: Cell inner membrane; Multi-pass membrane protein
  Function: This protein specifically catalyzes the removal of signal peptides from prolipoproteins.
  Evidence for the pathway: by sequence model
